PITPNB (Phosphatidylinositol transfer protein beta isoform, Q9TR36), Bos taurus

Lipid metabolism enzyme curated in SwissLipids (SLP:000000989). Curated reactions: 3.

1. 1,2-diacyl-sn-glycero-3-phospho-1D-myo-inositol => 1,2-diacyl-sn-glycero-3-phospho-1D-myo-inositol (RHEA:38692)
2. 1,2-diacyl-sn-glycero-3-phosphocholine => 1,2-diacyl-sn-glycero-3-phosphocholine (RHEA:38572)
3. 1 Sphingomyelins => 1 Sphingomyelins (RHEA:43777)